Isoglutamine
KEGG compound C16673
Also called: 4,5-Diamino-5-oxopentanoic acid; DL-Isoglutamine

Properties:
  Formula: C5H10N2O3
  Exact mass: 146.0691
  Mol weight: 146.14

Reactions:
  Formylisoglutamine + H2O <=> Isoglutamine (R04879)

Pathways:
  Histidine metabolism (map00340)

Cross-references:
  CAS: 328-48-3
  PubChem: 51090996
  ChEBI: 21305
  J-GLOBAL: J1.199A
